Natural products regulate neuroimmune molecular mechanisms
Natural antidepressants in neuroimmunomodulation: molecular mechanisms, action targets, and therapeutic potential. Shimeng Lv, et al. Front Immunol. 2025;16(NA). PMC12420286, F2

Natural products regulate neuroimmune molecular mechanisms. In the depressive state, administration of natural products can exert their multi-target and multi-pathway neuroimmunomodulatory properties, thereby mitigating neuronal injury. NPs, natural product. BBB, blood-brain barrier. ATP, Adenosine Triphosphate. LPS, lipopolysaccharide. NF-κB, nuclear factor-kappaB. GSDM, gasdermin. TLR4, toll-like receptor 4. NLRP3, NOD-like receptor family pyrin domain containing 3. Nrf2, nuclear factor E2-related factor 2. HO-1, heme oxygenase-1. Mfn2, Mitofusion 2. PI3K, phosphatidylinositol-3-kinase. AKT, protein kinase (B) mTOR, mammalian target of rapamycin

Candidate Homo sapiens genes, from OCR of the figure and alias matching: NPS, TLR4, MYD88, GSDMD, NLRP3, MTOR, MFN2
